Organism: Homo sapiens
Source: DisGeNet, disease

Members (30):
ACTA2, BGN, CAT, COL3A1, EFEMP2, FBN1, FBN2, FLNA, FOXE3, HCN4, LAMC1, LOX, MAT2A, MFAP5, MMP2, MMP9, MYH11, MYLK, NOS2, NOTCH1, PRKG1, SLC2A10, SMAD2, SMAD3, SOD1, SOD2, TGFB2, TGFB3, TGFBR1, TGFBR2

Category: Marfan Syndrome